Disease: Braddock-Carey syndrome
KEGG disease H02663
Category: Congenital malformation

Braddock-Carey syndrome (BRDCS) is a multiple malformation syndrome characterized by microcephaly, congenital thrombocytopenia, Pierre-Robin sequence, and agenesis of the corpus callosum. The genetic etiology of this syndrome has been identified as de novo microdeletions at 21q22.11. It has also been reported that mutations in KIF15 (chromosome 3p21) cause BRDCS. KIF15 is a member of the kinesin superfamily, microtubule-based motor proteins with important cellular functions ranging from intracellular transport to cell division.

Genes
  (BRDCS2) KIF15 (kinesin family member 15)

Networks
  Cytoskeleton in neurons (nt06541)

Classification
  Human diseases in ICD-11 classification > 20 Developmental anomalies > Multiple developmental anomalies or syndromes > LD2F  Syndromes with multiple structural anomalies, without predominant body system involvement
  Pathway-based classification of diseases > Cellular processes > nt06541  Cytoskeleton in neurons

Cross-references
  ICD-11: LD2F.Y
  OMIM: 619980 619981

References
  Braddock SR et al. Braddock-Carey syndrome: A 21q22 contiguous gene syndrome encompassing RUNX1. Am J Med Genet A 170:2580-6 (2016) PMID:27549381 [BRDCS1]
  Sleiman PMA et al. Loss-of-Function Mutations in KIF15 Underlying a Braddock-Carey Genocopy. Hum Mutat 38:507-510 (2017) PMID:28150392 [BRDCS2]
